Aziridines
Mus musculus, Comparative Toxicogenomics Database, MeSH D001388

Aziridines analog results in decreased expression of protein:
- Il6 (PMID 16243974)

Interactions in context:
- Aziridines analog inhibits the reaction [TNF protein results in increased expression of IL6 protein] (PMID 16243974)
- Aziridines analog binds to and affects the localization of NR3C1 protein (PMID 16243974)
- Aziridines analog inhibits the reaction [TNF protein results in increased activity of and results in increased localization of RELA protein] (PMID 16243974)
